Possible Homo sapiens genes, matched automatically to the figure's text: CD63, CD9, CD81

Caption: EV production procedure.Exosomes, 50–150 nm, are initially formed by a process of inward budding in early endosomes to form multivesicular bodies. Microvesicles are larger than exosomes, approximately 100–1000 nm. They are composed of lipid components and are directly shed or budded from plasma membranes. RAB proteins (RAB27A, RAB27B), ESCRT (Alix, TSG101) are associated with EV secretion. There are some markers on EV membranes, which is useful to detect EVs. EVs vary in size, properties, and secretion pathway depending on the originated cells, and the EVs are indeed taken up by recipient cells via a variety of mechanisms. Electron microscopy indicates the EVs derived from MCF7 breast cancer cell lines.
Paper: Latest advances in extracellular vesicles: from bench to bedside. Tomofumi Yamamoto, et al. Sci Technol Adv Mater. 2019;20(1):746-757. PMC6691912, F1
Pathway figure: EV production procedure.Exosomes, 50–150 nm, are initially formed by a process of inward budding in early endosomes to form multivesicular bodies
